# D-erythro-7,8-dihydroneopterin triphosphate epimerase (folX, PA3439); also called Dihydroneopterin triphosphate 2'-epimerase

Organism: Pseudomonas aeruginosa PAO1
General function: Involved in dihydroneopterin aldolase activity
Specific function: Catalyzes the epimerization of carbon 2' of the side chain of dihydroneopterin triphosphate (H2NTP) to form dihydromonapterin triphosphate (H2MTP)

## Metabolites
7,8-dihydroneopterin 3'-triphosphate; Dihydromonapterin-triphosphate; Dihydroneopterin triphosphate

## Gene Ontology
Function: aldehyde-lyase activity; carbon-carbon lyase activity; catalytic activity; dihydroneopterin aldolase activity; lyase activity
Process: cellular aromatic compound metabolic process; cellular metabolic process; folic acid and derivative metabolic process; metabolic process